Signed pathway graph from BioCarta. Organism: Homo sapiens.

- G-gamma/G-beta/GTP is a complex of Ligand, B2AR/G-alpha-s/G-gamma/G-beta/GDP
- G-gamma/G-beta/GTP activates or gives rise to (+) PI3K
- Ligand/B2AR/G-alpha-S is a complex of Ligand, B2AR/G-alpha-s/G-gamma/G-beta/GDP
- CORIN activates or gives rise to (+) NPPA 0-0
- CaM/Ca ++ activates or gives rise to (+) NOS3
- HSPCA activates or gives rise to (+) NOS3
- L-arginine activates or gives rise to (+) L-citrulline
- PIP2 activates or gives rise to (+) PIP3
- bradykinin/Bradykinin receptor B2 inhibits (-) NOS3
- glucocorticoid/glucocorticoid receptor is a complex of NR3C1, glucocorticoid
- glucocorticoid/glucocorticoid receptor/glucocorticoid/glucocorticoid receptor is a complex of glucocorticoid/glucocorticoid receptor
- glucocorticoid/glucocorticoid receptor/glucocorticoid/glucocorticoid receptor activates or gives rise to (+) glucocorticoid/glucocorticoid receptor/glucocorticoid/glucocorticoid receptor; ANXA1; RELA/p50; PI3K
- glucocorticoid/glucocorticoid receptor/glucocorticoid/glucocorticoid receptor activates transcription of (+) ProANF
- PI3K activates or gives rise to (+) PIP3
- PIP3 activates or gives rise to (+) PDPK1
- PDPK1 activates or gives rise to (+) AKT1
- AKT1 activates transcription of (+) ProANF
- ProANF activates or gives rise to (+) NPPA 0-0
- NOS3 is released or formed from AKT1, CaM/Ca ++, NOS III/Caveolin-1
- NOS3 activates or gives rise to (+) L-citrulline
- NOS3 activates transcription of (+) NO
- NO promotes (+) vasodilation (process)
- RELA/p50 promotes (+) negative regulation of cell adhesion (process)
- ANXA1 promotes (+) neutrophil chemotaxis (process)

Genes (8): AKT1, ANXA1, CORIN, NOS3, NPPA, NR3C1, PDPK1, RELA

Pathway: corticosteroids and cardioprotection